Reaction: 3 H(+) + folate + H2O = NH4(+) + 2,4-Dihydroxy-6-((p-((1,3-dicarboxypropyl)carbamoyl)anilino)methyl)pteridine
Mass and charge balanced.
Compounds:
- H(+) (MNXM1; mnx:PROTON), H, charge 1, SMILES [H+]
- folate (MNXM617; chebi:62501), C19H17N7O6, charge -2, SMILES NC1=NC2=C(N=C(CNC3=CC=C(C(=O)N[C@@H](CCC(=O)[O-])C(=O)[O-])C=C3)C=N2)C(=O)N1
- H2O (WATER; mnx:WATER), H2O, charge 0, SMILES [H]O[H]
- NH4(+) (MNXM729302; chebi:28938), H4N, charge 1, SMILES [H][N+]([H])([H])[H]
- 2,4-Dihydroxy-6-((p-((1,3-dicarboxypropyl)carbamoyl)anilino)methyl)pteridine (MNXM819672; sabiorkM:30039), C19H18N6O7, charge 0, SMILES O=C(O)CCC(NC(=O)C1=CC=C(NCC2=CN=C3N=C(O)N=C(O)C3=N2)C=C1)C(=O)O

The same reaction in each source database:
- SABIO-RK: H2O + Folate = NH3 + 2,4-Dihydroxy-6-((p-((1,3-dicarboxypropyl)carbamoyl)anilino)methyl)pteridine

Names: pterin deaminase
EC numbers: 3.5.4.11 (pterin deaminase)
Source identifiers: SABIO-RK 14227
MetaNetX MNXR172123
